Reaction: UDP + Apiin = UDP-alpha-D-apiose + apigenin 7-O-beta-D-glucoside
Mass and charge balanced.
Compounds:
- UDP (MNXM1102128; chebi:58223), C9H11N2O12P2, charge -3, SMILES O=C1C=CN([C@@H]2O[C@H](COP(=O)([O-])OP(=O)([O-])[O-])[C@@H](O)[C@H]2O)C(=O)N1
- Apiin (MNXM1371939; seedM:cpd02952), C26H28O14, charge 0, SMILES O=C1C=C(C2=CC=C(O)C=C2)OC2=CC(O[C@@H]3O[C@H](CO)[C@@H](O)[C@H](O)[C@H]3OC3OC[C@](O)(CO)[C@H]3O)=CC(O)=C12
- UDP-alpha-D-apiose (MNXM1108327; chebi:73883), C14H20N2O16P2, charge -2, SMILES O=C1C=CN([C@@H]2O[C@H](COP(=O)([O-])OP(=O)([O-])O[C@H]3OC[C@](O)(CO)[C@H]3O)[C@@H](O)[C@H]2O)C(=O)N1
- apigenin 7-O-beta-D-glucoside (MNXM2794; chebi:77722), C21H19O10, charge -1, SMILES O=C1C=C(C2=CC=C(O)C=C2)OC2=C1C([O-])=CC(O[C@@H]1O[C@H](CO)[C@@H](O)[C@H](O)[C@H]1O)=C2

The same reaction in each source database:
- ModelSEED: UDP-apiose + Cosmetin = UDP + Apiin

Names: UDP-apiose:apigenin 7-O-beta-D-glucoside 2''-O-beta-D-apiofuranosyltransferase; 2''-O-beta-D-apiofuranosyltransferase; R04526; UDP-apiose:5,4'-dihydroxyflavone 7-O-beta-D-glucoside 2''-O-beta-D-apiofuranosyltransferase; UDP-apiose:7-O-(beta-D-glucosyl)-flavone apiosyltransferase; UDP-apiose:apigenin 7-O-beta-D-glucoside; flavone apiosyltransferase; uridine diphosphoapiose-flavone apiosyltransferase
EC numbers: 2.4.2.25 (flavone apiosyltransferase)
Source identifiers: ModelSEED rxn03120
MetaNetX MNXR198173
